3-deoxy-manno-octulosonate cytidylyltransferase (gene KDSB, UniProt A0Q5R0, HMDBP13809); also called CMP-2-keto-3-deoxyoctulosonic acid synthase, CKS, CMP-KDO synthase

Organism: Francisella tularensis subsp. novicida U112
EC: 2.7.7.38
Specific function: Activates KDO (a required 8-carbon sugar) for incorporation into bacterial lipopolysaccharide in Gram-negative bacteria.
Domains: CTP_transf_3 (PF02348)

Pathways
CMP-3-deoxy-D-manno-octulosonate biosynthesis; Lipopolysaccharide biosynthesis (map00540)

Associated metabolites
Lipopolysaccharide

Gene Ontology
Biological process: CMP-keto-3-deoxy-D-manno-octulosonic acid biosynthetic process; lipopolysaccharide biosynthetic process
Cellular component: cytoplasm
Molecular function: 3-deoxy-manno-octulosonate cytidylyltransferase activity

References
PMID 17550600